Target: CRABP2+RXRG
Organism: Homo sapiens
Identifier: complex of P29373_P48443

Regulation collected from pathway and interaction resources:
1. Signalling regulators without a cited paper, each acts on CRABP2+RXRG: ALDH1A1, ALDH1A2, ALDH1A3 [CellChatDB, CellPhoneDB]

Intercellular roles and location: intracellular, receptor, transmembrane